OR1C1 (olfactory receptor, family 1, subfamily C, member 1)
Signalling relations curated in SPIKE. Organism: Homo sapiens.

- Member of: Olfactory receptors-F1 (family)